Possible Homo sapiens genes, matched automatically to the figure's text: PDK1, PTEN, GRB2, TSC2, TSC1, RHEB

Caption: Pathway Crosstalk. The Ras-MAPK and PI3K-mTORC1 pathways regulate each other via cross-inhibition (red) and cross-activation (green). Each pathway has a mechanism to negatively feed onto the other: ERK phosphorylation of GAB and AKT phosphorylation of Raf. Components of the Ras-ERK pathway (Ras, Raf, ERK, and RSK) also positively regulate the PI3K-mTORC1 pathway. TSC2 and mTORC1 are key integration points that receive many inputs from both the Ras-ERK and PI3K signaling. Positive regulation of the substrate protein is shown as an arrow. Negative regulation of the substrate protein is depicted as a blunt-ended line.
Paper: The Ras-ERK and PI3K-mTOR Pathways: Cross-talk and Compensation. Michelle C. Mendoza, et al. Trends Biochem Sci. ;36(6):320-328. PMC3112285, Figure 2
Pathway figure: Pathway Crosstalk
